ROCK2: pathway-derived functional interactions
Reactome functional interaction network. Organism: Homo sapiens.

- ROCK2 acts on [activation, catalysis] LIMK1, PPP1R12A, PPP1R12B.
- ROCK2 acts on [activation] CDC42, CDK4, EZR, F2RL2, LIMK2, MAP2K4, MSN, MYL2, PARD6A, PIP5K1A, PIP5K1B, PIP5K1C, PRKCZ, PTEN, RDX, SH3GL2, SLC9A1, SLC9A3.
- ROCK2 acts on [catalysis] MYH10, MYH11, MYH14, MYH9, MYL12B, MYL6, MYL9, PPP1CB.
- ROCK2 acts on and is acted on by [activation, catalysis] HSP90AA1, KDR, PTK2, SHB, SRC, VEGFA.
- ROCK2 inhibits (-) [inhibition, same complex, shared input] RHOB, RHOC.
- ROCK2 inhibits (-) and is acted on by [activation, inhibition, same complex, same reaction, shared input] RHOA.
- ROCK2 is acted on by [activation] PLK1.
- ROCK2 is acted on by [expression control] EP300.
- ROCK2 is functionally linked, without direction, to [same complex, shared input] CD44, RHOBTB1.
- ROCK2 is functionally linked, without direction, to [shared input] ROCK1.